Xiap (X-linked inhibitor of apoptosis)
Mus musculus, PhosphoSitePlus regulatory sites

Protein type: Apoptosis; EC 6.3.2.-; Ligase; UBIQUITIN LIGASE; Ubiquitin conjugating system; Ubiquitin ligase
UniProt: Q60989

Modified sites with a known effect (1):
- S87 phosphorylation: VGRHRRIsPNCRFIN | domain BIR | function: protein stabilization | process: cell growth, induced | PMID 25686839
